# Coltivirus RNA methyltransferase VP2
KEGG ortholog K25312
Symbol: VP2
EC: 2.1.1.-

Pathways:
  Viral replication (map03240)

Functional classification:
  KEGG Orthology (KO) > Brite Hierarchies > Viral protein families > Viral proteins
  Viral proteins > dsRNA viruses > Coltivirus

References:
  Attoui H et al. Sequence determination and analysis of the full-length genome of colorado tick fever virus, the type species of genus Coltivirus (Family Reoviridae). Biochem Biophys Res Commun 273:1121-5 (2000) PMID:10891382
